Text mining of the figure suggests these Homo sapiens genes: GET3, GET4, GET1

Caption: Summary of the current model of the GET pathway. Sgt2 is the most upstream factor identified thus far that captures nascent TAs after completion of protein synthesis (step 1). Sgt2 transfers TA to Get3, and this step is stimulated by the Get4/5 complex that bridges between Sgt2 and Get3 (step 2). Get3 further delivers TA to the Get1/Get2 receptor complex, which mediates the insertion of TA into the ER membrane (step 3).
Paper: In vitro assays for targeting and insertion of tail-anchored proteins into the ER membrane. Hyunju Cho, et al. Curr Protoc Cell Biol. 2018 Dec;81(1):e63-e63. PMC6263799, F1
Pathway figure: Summary of the current model of the GET pathway
